Category: Mitochondrial nucleotide transporter subfamily
Organism: Homo sapiens
Source: scConnect, family

Members (17):
1. SLC25A16, SLC25A17, SLC25A19, SLC25A23, SLC25A24, SLC25A25, SLC25A26, SLC25A31, SLC25A32, SLC25A33, SLC25A36, SLC25A4, SLC25A41, SLC25A42, SLC25A43, SLC25A5, SLC25A6